fibpb (ZFIN:ZDB-GENE-040630-2)
GO-CAM causal activity model. Organism: Danio rerio.

Annotated activities:
- fibpb acts causally upstream of or within cilium assembly [PMID 19164561]
- fibpb acts causally upstream of or within Kupffer's vesicle development [PMID 19164561]
- fibpb acts causally upstream of or within convergent extension [PMID 19164561]
- fibpb acts causally upstream of or within determination of left/right symmetry [PMID 19164561]
- fibpb has protein binding [PMID 19164561]
Other statements:
- fibpb (located in nucleus) [PMID 19164561]